Type: synthetic organic

Targets:
LIM domain kinase 1 [LIMK1] (inhibitor, inhibition, family selective; pIC50 9.3; human; PMID 19831390)
LIM domain kinase 2 [LIMK2] (inhibitor, inhibition, family selective; pIC50 9.1; human; PMID 19831390)

Ligand: compound 14 [PMID: 19831390]